Anthocyanin biosynthesis in Hordeum vulgare (Barley)

Class: Pigment biosynthesis

Member: Dihydroflavonol 4-reductase, gene ANT18, UniProt P51106, EC 1.1.1.219, 1.1.1.234
  a (2R,3S,4S)-leucoanthocyanidin + NADP(+) = a (2R,3R)-dihydroflavonol + NADPH + H(+) [RHEA:54444]
  (2S)-flavan-4-ol + NADP(+) = (2S)-flavanone + NADPH + H(+) [RHEA:11228]
  Function: Bifunctional enzyme involved in flavonoid metabolism.
Member: Anthocyanidin 3-O-glucosyltransferase, gene BZ1, UniProt P14726, EC 2.4.1.115
  an anthocyanidin + UDP-alpha-D-glucose + H(+) = an anthocyanidin 3-O-beta-D-glucoside + UDP [RHEA:20093]
